phenylpropanoid biosynthesis (BRENDA pathway; reactions matched in BKMS-react)

- aspartate ammonia-lyase (EC 4.3.1.1) [Escherichia coli K-12 aspA; Bacillus subtilis subsp. subtilis str. 168 ansB]; tyrosine ammonia-lyase (EC 4.3.1.23); phenylalanine ammonia-lyase (EC 4.3.1.24) [Arabidopsis thaliana PAL1, PAL2, PAL3, PAL4]; phenylalanine/tyrosine ammonia-lyase (EC 4.3.1.25); L-tryptophan ammonia lyase (EC 4.3.1.31): L-phenylalanine = trans-cinnamate + NH3
   note: natural substrates
   ids: KEGG R00697; MetaCyc PHENYLALANINE-AMMONIA-LYASE-RXN; SABIO-RK 1076; BRENDA BR3427
- coniferyl-alcohol dehydrogenase (EC 1.1.1.194); cinnamyl-alcohol dehydrogenase (EC 1.1.1.195) [Arabidopsis thaliana CAD1, CAD2, CAD3, CAD4, CAD5, CAD6, CAD7, CAD8, CAD9]; alcohol dehydrogenase (NADP+) (EC 1.1.1.2) [Homo sapiens AKR1A1, AKR7A3; Mus musculus Akr1a1; Saccharomyces cerevisiae S288C ADH6, ADH7, YPR1; Escherichia coli K-12 ahr, dkgA, dkgB, gpr, yahK, yeaE, yqhD]; aryl-alcohol dehydrogenase (EC 1.1.1.90) [Homo sapiens ADH1B, ADH1C]; aryl-alcohol dehydrogenase (NADP+) (EC 1.1.1.91): coniferyl alcohol + NADP+ = coniferyl aldehyde + NADPH + H+
   note: natural substrates
   ids: KEGG R02593; MetaCyc RXN-2602; SABIO-RK 2499; BRENDA BR36707
-  (EC 2.3.1); acetyl-CoA-benzylalcohol acetyltransferase (EC 2.3.1.224); alcohol O-acetyltransferase (EC 2.3.1.84) [Saccharomyces cerevisiae S288C ATF1, ATF2, EEB1, EHT1]: coniferyl alcohol + acetyl-CoA = coniferyl acetate + CoA
   note: natural substrates
   ids: MetaCyc RXN-9244; BRENDA BS423190
- caffeoyl-CoA O-methyltransferase (EC 2.1.1.104) [Arabidopsis thaliana At1g67980, At4g26220, CCOAOMT1]; tricin synthase (EC 2.1.1.175): S-adenosyl-L-methionine + caffeoyl-CoA = S-adenosyl-L-homocysteine + feruloyl-CoA
   note: natural substrates
   ids: KEGG R01942; MetaCyc CAFFEOYL-COA-O-METHYLTRANSFERASE-RXN; SABIO-RK 1995; BRENDA BR43863
- (iso)eugenol O-methyltransferase (EC 2.1.1.146); trans-anol O-methyltransferase (EC 2.1.1.279): S-adenosyl-L-methionine + isoeugenol = S-adenosyl-L-homocysteine + isomethyleugenol
   note: natural substrates
   ids: KEGG R07240; MetaCyc 2.1.1.146-RXN; SABIO-RK 9049; BRENDA BR43877
- caffeate O-methyltransferase (EC 2.1.1.68) [Arabidopsis thaliana OMT1]; caffeoyl-CoA O-methyltransferase (EC 2.1.1.104) [Arabidopsis thaliana At1g67980, At4g26220, CCOAOMT1]: S-adenosyl-L-methionine + 5-hydroxyconiferaldehyde = S-adenosyl-L-homocysteine + sinapaldehyde
   note: caffeic acid O-methyltransferase; natural substrates
   ids: KEGG R06576; MetaCyc RXN-1143; SABIO-RK 6151; BRENDA BS319578
-  (EC 2.3.1); shikimate O-hydroxycinnamoyltransferase (EC 2.3.1.133) [Arabidopsis thaliana HST]; quinate O-hydroxycinnamoyltransferase (EC 2.3.1.99): caffeoyl-CoA + shikimate = CoA + 5-O-caffeoylshikimate
   note: natural substrates
   ids: KEGG R07433; MetaCyc RXN-2621; SABIO-RK 15620; BRENDA BS320440
-  (EC 2.3.1); shikimate O-hydroxycinnamoyltransferase (EC 2.3.1.133) [Arabidopsis thaliana HST]; quinate O-hydroxycinnamoyltransferase (EC 2.3.1.99): caffeoyl-CoA + quinate = CoA + 5-O-caffeoylquinate
   note: natural substrates
   ids: KEGG R01945; MetaCyc RXN-2622; SABIO-RK 1998; BRENDA BS321558
- no enzyme assigned; isoeugenol synthase (EC 1.1.1.319): isoeugenol + acetate + NADP+ = coniferyl acetate + NADPH + H+
   note: natural substrates, multi-step reaction
   ids: MetaCyc RXN-9246; SABIO-RK 12705; BRENDA BR50009
- shikimate O-hydroxycinnamoyltransferase (EC 2.3.1.133) [Arabidopsis thaliana HST]; rosmarinate synthase (EC 2.3.1.140); quinate O-hydroxycinnamoyltransferase (EC 2.3.1.99): 4-coumaroyl-CoA + shikimate = CoA + 4-coumaroylshikimate
   note: natural substrates
   ids: KEGG R02416; MetaCyc 2.3.1.133-RXN; SABIO-RK 2354; BRENDA BR43994
- benzalacetone synthase (EC 2.3.1.212): 4-coumaroyl-CoA + malonyl-CoA + H2O = 2 CoA + 4-hydroxybenzalacetone + 2 CO2
   note: natural substrates
   ids: MetaCyc RXN-8458; BRENDA BR50404
- 4-coumarate-CoA ligase (EC 6.2.1.12) [Arabidopsis thaliana 4CL1, 4CL2, 4CL3, 4CL4, 4CLL1, 4CLL2, 4CLL3, 4CLL6, 4CLL8]; medium-chain acyl-CoA ligase (EC 6.2.1.2) [Homo sapiens ACSM2A, ACSM2B, ACSF2, ACSL3, ACSL6, ACSM1, ACSM3, ACSM4, ACSM5, ACSM6; Mus musculus Acsf2, Acsl3, Acsl6, Acsm1, Acsm2, Acsm3, Acsm4, Acsm5; Arabidopsis thaliana AAE11, AAE7]; phenylacetate-CoA ligase (EC 6.2.1.30) [Escherichia coli K-12 paaK]: ATP + 4-coumarate + CoA = AMP + diphosphate + 4-coumaroyl-CoA
   note: natural substrates
   ids: KEGG R01616; MetaCyc 4-COUMARATE--COA-LIGASE-RXN; SABIO-RK 1761; BRENDA BR63
- cinnamoyl-CoA reductase (EC 1.2.1.44) [Arabidopsis thaliana CCR1, CCR2]: p-coumaroyl-CoA + NADPH = p-coumaric aldehyde + CoA + NADP+
   note: natural substrates
   ids: KEGG R01615; MetaCyc RXN-1101; SABIO-RK 1760; BRENDA BS189225,BS388396
- cinnamyl-alcohol dehydrogenase (EC 1.1.1.195) [Arabidopsis thaliana CAD1, CAD2, CAD3, CAD4, CAD5, CAD6, CAD7, CAD8, CAD9]: p-coumaryl alcohol + NADP+ = p-coumaraldehyde + NADPH
   note: cinnamyl alcohol dehydrogenase; Acts on |FRAME: CONIFERYL-ALCOHOL|, |FRAME: SINAPYL-ALCOHOL|, |FRAME: COUMARYL-ALCOHOL| and |FRAME: CINNAMYL-ALC| (cf. |FRAME: RXN-2602 "EC 1.1.1.194 coniferyl-alcohol dehydrogenase"|).; natural substrates
   ids: KEGG R07437; MetaCyc RXN-1102; SABIO-RK 3739; BRENDA BS230433,BS426143
- shikimate O-hydroxycinnamoyltransferase (EC 2.3.1.133) [Arabidopsis thaliana HST]; quinate O-hydroxycinnamoyltransferase (EC 2.3.1.99): 4-coumaroyl-CoA + quinate = CoA + 4-coumaroylquinate
   note: natural substrates
   ids: KEGG R07432; MetaCyc RXN-2601; SABIO-RK 15622; BRENDA BS320439
- trans-cinnamate 4-monooxygenase (EC 1.14.14.91) [Arabidopsis thaliana CYP73A5]; benzoate 4-monooxygenase (EC 1.14.14.92): trans-cinnamate + [reduced NADPH-hemoprotein reductase] + O2 = 4-hydroxycinnamate + [oxidized NADPH-hemoprotein reductase] + H2O
   note: natural substrates, generic, protein
   ids: KEGG R02253; BRENDA BR33713
- 5-O-(4-coumaroyl)-D-quinate 3'-monooxygenase (EC 1.14.14.96): trans-5-O-(4-coumaroyl)-D-quinate + [reduced NADPH-hemoprotein reductase] + O2 = trans-5-O-caffeoyl-D-quinate + [oxidized NADPH-hemoprotein reductase] + H2O
   note: natural substrates, generic, protein
   ids: KEGG R04342; BRENDA BR37109
- coniferylaldehyde 5-hydroxylase (EC 1.14.14.B13): coniferaldehyde + [reduced NADPH-hemoprotein reductase] + O2 = 5-hydroxyconiferaldehyde + [oxidized NADPH-hemoprotein reductase] + H2O
   note: natural substrates, protein
   ids: BRENDA BR52337
- no enzyme assigned; eugenol synthase (EC 1.1.1.318): coniferyl acetate + NADPH + H+ = eugenol + acetate + NADP+
   note: The enzyme acts in the opposite direction. The enzymes from |FRAME: TAX-39350| (sweet basil) |CITS: [16782809][17912370]|, |FRAME: TAX-36903| and |FRAME: TAX-4102| |CITS:[18208524]| only accept coniferyl acetate and form |FRAME: CPD-6481|. The enzyme from |FRAME: TAX-271192| (anise) forms |FRAME: CPD-9933| (from 4-coumaryl acetate) in vivo, although the cloned enzyme can form eugenol from coniferyl acetate |CITS: [18987218]|. The enzyme from |FRAME: TAX-66636| (creosote bush) also forms |FRAME: CPD-6483| from a coumaryl ester and can use NADH |CITS: [17624297]|.; natural substrates
   ids: MetaCyc RXN-9245; SABIO-RK 12706; BRENDA BS417926
- cinnamoyl-CoA reductase (EC 1.2.1.44) [Arabidopsis thaliana CCR1, CCR2]; coniferyl-aldehyde dehydrogenase (EC 1.2.1.68): feruloyl-CoA + NADPH = ferulic aldehyde + CoA + NADP+
   note: natural substrates
   ids: KEGG R02193; MetaCyc RXN-1106; SABIO-RK 2166; BRENDA BS189226
- coniferyl-alcohol dehydrogenase (EC 1.1.1.194); cinnamyl-alcohol dehydrogenase (EC 1.1.1.195) [Arabidopsis thaliana CAD1, CAD2, CAD3, CAD4, CAD5, CAD6, CAD7, CAD8, CAD9]; alcohol dehydrogenase (NADP+) (EC 1.1.1.2) [Homo sapiens AKR1A1, AKR7A3; Mus musculus Akr1a1; Saccharomyces cerevisiae S288C ADH6, ADH7, YPR1; Escherichia coli K-12 ahr, dkgA, dkgB, gpr, yahK, yeaE, yqhD]; aryl-alcohol dehydrogenase (NADP+) (EC 1.1.1.91): sinapaldehyde + NADPH + H+ = sinapyl alcohol + NADP+
   note: Acts on |FRAME: CONIFERYL-ALCOHOL|, |FRAME: SINAPYL-ALCOHOL|, |FRAME: COUMARYL-ALCOHOL| and |FRAME: CINNAMYL-ALC| (cf. |FRAME: RXN-2602 "EC 1.1.1.194 coniferyl-alcohol dehydrogenase"|).; natural substrates
   ids: KEGG R03918; MetaCyc RXN-1125; SABIO-RK 3663; BRENDA BS187664
Gene names in square brackets are Swiss-Prot proteins with that EC number.